NOM1 (Homo sapiens): relations recorded in Comparative Toxicogenomics Database
This database curates links between chemicals and genes. Its gene-to-gene pairs are inferred by rule, often only because both genes are linked to the same chemical, so the cited papers may not show a direct effect.

NOM1 is affected by 17beta-estradiol [PMID 20823114, 23019147, 31614463]; 4-phenylbutyric acid [PMID 14583596]; 5-azacytidine [PMID 20823114]; 5-fluorouracil [PMID 16510598]; CGP 52608 [PMID 28238834]; Enterolactone [PMID 19167446]; FR900359 [PMID 37730182]; Resveratrol [PMID 23557933]; aflatoxin B1 [PMID 22100608]; benzo[a]pyrene [PMID 27901495]; benzo[a]pyrene diol epoxide I [PMID 20018196]; bisphenol A [PMID 31601247, 33376534]; bucladesine [PMID 20823114]; coumarin [PMID 35688186]; coumestrol [PMID 19167446]; formaldehyde [PMID 20655997]; leflunomide [PMID 28988120]; medroxyprogesterone acetate [PMID 20823114]; paracetamol [PMID 22230336]; ribonucleotide; urethane [PMID 28818685]; valproic acid [PMID 25979313, 29154799].
NOM1 is in a complex with RORA.